Convergent pathogenic pathways in Alzheimer’s and Huntington disease: Shared targets for drug development
Convergent pathogenic pathways in Alzheimer’s and Huntington disease: Shared targets for drug development. Dagmar E. Ehrnhoefer, et al. Nat Rev Drug Discov. ;10(11):853-867. PMC3206090, F2

BDNF and NGF levels are reduced in both HD and AD. Presynaptically, Htt, APP and Tau influence trafficking mechanisms via interaction with HAP1, kinesin and dynein/dynactin, influencing their binding to microtubules. Pro-BDNF and pro-NGF are processed by unknown proteases to generate mature BDNF and NGF. Furthermore, TrkA and TrkB receptor levels are decreased in AD and HD, respectively. Signalling through Trk receptors is reduced, thereby increasing Gsk3ß activity and enhancing cell death pathways. Increased p75NTR levels and signalling mediated by pro-BDNF and pro-NGF also triggers cell death. Therapeutics examined to date include: Epothilone D, BDNF, NGF, glucocorticoids and Lithium. Therapeutic targets are highlighted in red; Drugs are highlighted in green.

Candidate Homo sapiens genes, from OCR of the figure and alias matching: HTT, APP, HAP1, NGF, BDNF
Candidate Mus musculus genes, from OCR of the figure and alias matching: Htt, App, Hap1, Ngf, Bdnf
